Relations of Homo sapiens NTPCR in KEGG, through Pathway Commons
The pairs below are inferred automatically from reactions and complexes. Any citations are for those, not for the pair itself.

NTPCR catalyses a step that follows the step catalysed by CA1 [PMID 17291528].
NTPCR catalyses a step that precedes the step catalysed by AK3; PYGM [PMID 3466902, 17291528]; UPP2.